HP subcomplex (HP subcomplex [mitochondrial inner membrane])
Signalling relations curated in SPIKE. Organism: Homo sapiens.
Generated from Reactome HP_subcomplex__mitochondrial_inner_membrane_1

- Complex with members: NDUFA11, NDUFS7, NDUFA9, NDUFAB1, NDUFB1, NDUFA3, NDUFC2, NDUFB8, NDUFA12, ND1, NDUFB2, COXFA4, NDUFA10, NDUFB7, ND6, ND4, NDUFA1, NDUFB5, NDUFA6, ND3, ND2, NDUFB11, NDUFC1, NDUFA2, NDUFA13, NDUFB6, NDUFA7, NDUFB10, ND5, ND4L, NDUFB4, NDUFA8, NDUFS8, NDUFB3, NDUFB9